MNXR158224: Transport of L-Histidine with Symport of Sodium And Antiport of Proton by Snat5 Transporter

Reaction: PMF (MNXM01) [side 1] + L-histidine (MNXM1107769) [side 2] + Na(+) (MNXM27) [side 2] = PMF (MNXM01) [side 2] + L-histidine (MNXM1107769) [side 1] + Na(+) (MNXM27) [side 1]
Mass and charge balanced. Transport between compartments.
Compounds:
- PMF (MNXM01; mnx:PMF), H, charge 1, SMILES [H+]
- L-histidine (MNXM1107769; chebi:57595), C6H9N3O2, charge 0, SMILES [NH3+][C@@H](CC1=CNC=N1)C(=O)[O-]
- Na(+) (MNXM27; chebi:29101), Na, charge 1, SMILES [Na+]

The same reaction in each source database:
- BiGG HISSNAT5tc (Transport of L-Histidine with Symport of Sodium And Antiport of Proton by Snat5 Transporter): L-Histidine [cytosol] + Sodium [cytosol] + H+ [extracellular] = H+ [cytosol] + L-Histidine [extracellular] + Sodium [extracellular]
- Rhea 71135: L-histidine(out) + Na(+)(out) + H(+)(in) = L-histidine(in) + Na(+)(in) + H(+)(out)
- VMH HISSNAT5tc: h [cytosol] + Sodium [extracellular] + L-histidine [extracellular] => h [extracellular] + Sodium [cytosol] + L-histidine [cytosol]
